(2E,18Z,21Z,24Z,27Z,30Z,33Z)-hexatriacontaheptaenoyl-CoA (cpd40759) in ModelSEED biochemistry

formula C57H88N7O17P3S, charge -4; SMILES CC/C=C\C/C=C\C/C=C\C/C=C\C/C=C\C/C=C\CCCCCCCCCCCCCC/C=C/C(=O)SCCNC(=O)CCNC(=O)[C@H](O)C(C)(C)COP(=O)([O-])OP(=O)([O-])OC[C@H]1O[C@@H](n2cnc3c(N)ncnc32)[C@H](O)[C@@H]1OP(=O)([O-])[O-]; InChIKey AXFJADSOKDNKNX-BRRBPCAFSA-J

Synonyms: (2E,18Z,21Z,24Z,27Z,30Z,33Z)-hexatriacontaheptaenoyl-coenzyme A(4-); 2trans,18cis,21cis,24cis,27cis,30cis,33cis-hexatriacontaheptaenoyl-CoA(4-); 3'-phosphonatoadenosine 5'-{3-[(3R)-4-({3-[(2-{[(2E,18Z,21Z,24Z,27Z,30Z,33Z)-hexatriaconta-2,18,21,24,27,30,33-heptaenoyl]sulfanyl}ethyl)amino]-3-oxopropyl}amino)-3-hydroxy-2,2-dimethyl-4-oxobutyl] diphosphate}

ChEBI 76514

Formed in:
- (3R)-hydroxy-(18Z,21Z,24Z,27Z,30Z,33Z)-hexatriacontahexaenoyl-CoA <=> H2O + (2E,18Z,21Z,24Z,27Z,30Z,33Z)-hexatriacontaheptaenoyl-CoA (rxn51030)
Consumed in:
- NADPH + H+ + (2E,18Z,21Z,24Z,27Z,30Z,33Z)-hexatriacontaheptaenoyl-CoA => NADP + (18Z,21Z,24Z,27Z,30Z,33Z)-hexatriacontahexaenoyl-CoA (rxn51031)